A compound

[Properties]
  Sequence: Lys Lys Ala Tyr Gln Leu Glu His Thr Phe Gln Gly Leu Leu-NH2
  Type: Peptide
  Organism: Homo sapiens

[Pathways]
  Neuroactive ligand signaling (map04082)

[Classification]
  Bioactive peptides > Neuropeptides > Tachykinin

The compound described above: Endokinin C
KEGG compound C16100

[Cross-references]
  PubChem: 47205410
  ChEBI: 80314
  J-GLOBAL: J2.008.488J
